TP53 Regulates Transcription of Genes Involved in G2 Cell Cycle Arrest

Organism: Homo sapiens
Source: Reactome R-HSA-6804114

TP53 contributes to the establishment of G2 arrest by inducing transcription of GADD45A and SFN, and by inhibiting transcription of CDC25C. TP53 induces GADD45A transcription in cooperation with chromatin modifying enzymes EP300, PRMT1 and CARM1 (An et al. 2004). GADD45A binds Aurora kinase A (AURKA), inhibiting its catalytic activity and preventing AURKA-mediated G2/M transition (Shao et al. 2006, Sanchez et al. 2010). GADD45A also forms a complex with PCNA. PCNA is involved in both normal and repair DNA synthesis. The effect of GADD45 interaction with PCNA, if any, on S phase progression, G2 arrest and DNA repair is not known (Smith et al. 1994, Hall et al. 1995, Sanchez et al. 2010, Kim et al. 2013). SFN (14-3-3-sigma) is induced by TP53 (Hermeking et al. 1997) and contributes to G2 arrest by binding to the complex of CDK1 and CCNB1 (cyclin B1) and preventing its translocation to the nucleus. Phosphorylation of a number of nuclear proteins by the complex of CDK1 and CCNB1 is needed for G2/M transition (Chan et al. 1999). While promoting G2 arrest, SFN can simultaneously inhibit apoptosis by binding to BAX and preventing its translocation to mitochondria, a step involved in cytochrome C release (Samuel et al. 2001). TP53 binds the promoter of the CDC25C gene in cooperation with the transcriptional repressor E2F4 and represses CDC25C transcription, thus maintaining G2 arrest (St Clair et al. 2004, Benson et al. 2014). The zinc finger transcription factor ZNF385A (HZF) is a direct transcriptional target of TP53 that can form a complex with TP53 and facilitate TP53-mediated induction of SFN transcription (Das et al. 2007).
References, PMID: 10524633, 23485469, 16772293, 15574328, 15186775, 17719541, 11574543, 7973727, 9659898, 20460379, 7784094, 24096481

Part of: TP53 Regulates Transcription of Cell Cycle Genes

Steps in order:

(1) TP53 binds the SFN gene
Reaction: p-S15,S20-TP53 Tetramer:ZNF385A + SFN Gene -> p-S15,S20-TP53 Tetramer:ZNF385A:SFN Gene
Location: nucleoplasm
TP53 (p53) binds the p53 response element in the promoter region of the SFN (14-3-3 sigma) gene (Hermeking et al. 1997). Interaction between ZNF385A (HZF) and TP53 facilitates TP53 binding to the promoter of the SFN gene (Das et al. 2007).
Where:
  p-S15,S20-TP53 Tetramer:ZNF385A = complex of p-S15,S20-TP53 Tetramer, ZNF385A
  p-S15,S20-TP53 Tetramer = complex of 4 p-S15,S20-TP53
  p-S15,S20-TP53: with O-phospho-L-serine at 20, O-phospho-L-serine at 15
  p-S15,S20-TP53 Tetramer:ZNF385A:SFN Gene = complex of p-S15,S20-TP53 Tetramer:ZNF385A, SFN Gene
References, PMID: 17719541, 9659898
Next: step 2

(2) TP53 stimulates SFN expression
Reaction: SFN Gene [nucleoplasm] -> SFN [cytosol]
Activated by: p-S15,S20-TP53 Tetramer:ZNF385A:SFN Gene [nucleoplasm] (active unit: p-S15,S20-TP53 Tetramer:ZNF385A)
Binding of TP53 (p53) to the p53 response element in the promoter region of the SFN (14-3-3 sigma) gene stimulates SFN transcription. SFN expression triggers G2 arrest in response to genotoxic agents by sequestering proteins involved in cell cycle progression in the cytosol (Hermeking et al. 1997, Chan et al. 1999). Formation of the complex of TP53 and ZNF385A (HZF) facilitates TP53-mediated induction of SFN3 (Das et al. 2007).
References, PMID: 10524633, 17719541, 9659898
Next: step 3

(3) SFN dimerizes
Reaction: 2 SFN -> SFN Dimer
Location: cytosol
SFN functions as a homodimer (Verdoodt et al. 2006).
Where:
  SFN Dimer = complex of 2 SFN
References, PMID: 17172876
Next: step 4, step 5

(4) SFN dimer binds CDK1 and CCNB1
Reaction: CCNB1:CDK1 + SFN Dimer -> SFN Dimer:CCNB1:CDK1
Location: cytosol
SFN (14-3-3-sigma) dimer binds the complex of CCNB1 (cyclin B1) and CDK1 (Cdc2) in the cytosol and prevents the translocation of the CCNB1:CDK1 complex into the nucleus. This induces G2 cell cycle arrest as nuclear localization of the CCNB1:CDK1 complex is necessary for phosphorylation of nuclear target proteins that are needed for the G2/M transition (Chan et al. 1999).
Where:
  CCNB1:CDK1 = complex of CCNB1, CDK1
  SFN Dimer:CCNB1:CDK1 = complex of CCNB1:CDK1, SFN Dimer
References, PMID: 10524633

(5) SFN dimer binds BAX
Reaction: BAX + SFN Dimer -> SFN Dimer:BAX
Location: cytosol
SFN (14-3-3-sigma) dimer forms a complex with BAX. Binding of SFN to BAX prevents BAX translocation from cytosol to mitochondria, thus inhibiting cytochrome C release and apoptosis. SFN therefore promotes G2 cell cycle arrest while simultaneously preventing apoptosis (Samuel et al. 2001).
Where:
  SFN Dimer:BAX = complex of BAX, SFN Dimer
References, PMID: 11574543
Follows, from another pathway: TP53 family members stimulate BAX transcription (in TP53 Regulates Transcription of Genes Involved in Cytochrome C Release)

(6) TP53 in complex with EP300, PRMT1 and CARM1 binds the GADD45A promoter
Reaction: p-S15,S20-TP53 Tetramer + PRMT1 + CARM1 + GADD45A gene + EP300 -> p-S15,S20-TP53:EP300:PRMT1:CARM1:GADD45A Gene
Location: nucleoplasm
TP53, together with chromatin modifying enzymes EP300, PRMT1 and CARM1, binds the p53 response element in the third intron of the GADD45A gene (An et al. 2004).
Where:
  p-S15,S20-TP53:EP300:PRMT1:CARM1:GADD45A Gene = complex of p-S15,S20-TP53 Tetramer, PRMT1, CARM1, GADD45A gene, EP300
References, PMID: 15186775
Follows, from another pathway: CHEK2 phosphorylates TP53 (in Stabilization of p53); CHEK1 phosphorylates TP53 (in G2/M DNA damage checkpoint); PLK3 phosphorylates TP53 (in Regulation of TP53 Activity through Phosphorylation)
Next: step 7

(7) TP53 in complex with EP300, PRMT1 and CARM1 stimulates GADD45A transcription
Reaction: GADD45A gene -> GADD45A
Location: nucleoplasm
Activated by: p-S15,S20-TP53:EP300:PRMT1:CARM1:GADD45A Gene (active unit: CARM1, EP300, PRMT1, p-S15,S20-TP53 Tetramer)
Binding of TP53 (p53) to the p53 response element in the third intron of the GADD45A gene, together with chromatin modification mediated by TP53-associated proteins CARM1, PRMT1 and EP300, stimulates GADD45A transcription (An et al. 2004).
References, PMID: 15186775
Next: step 9, step 8

(8) GADD45A binds PCNA
Reaction: GADD45A + PCNA homotrimer -> GADD45A:PCNA
Location: nucleoplasm
GADD45A binds PCNA homotrimer (Smith et al. 1994, Hall et al. 1995, Sanchez et al. 2010). The consequences of this interaction are not clear. Binding to GADD45A may negatively regulate PCNA-mediated DNA synthesis during S phase of the cell cycle or it may promote PCNA-mediated DNA repair synthesis (Smith et al. 1994, Kim et al. 2013).
Where:
  PCNA homotrimer = complex of 3 PCNA
  GADD45A:PCNA = complex of GADD45A, PCNA homotrimer
References, PMID: 23485469, 7973727, 20460379, 7784094

(9) GADD45A binds AURKA
Reaction: GADD45A + AURKA -> GADD45A:AURKA
Location: nucleoplasm
GADD45A binds Aurora-A protein kinase (AURKA). GADD45A inhibits the kinase activity of AURKA and AURKA-induced centrosome amplification, thus interfering with the G2/M transition (Shao et al. 2006, Sanchez et al. 2010).
Where:
  GADD45A:AURKA = complex of GADD45A, AURKA
References, PMID: 16772293, 20460379

(10) TP53 and E2F4 bind the CDC25C gene
Reaction: p-S15,S20-TP53 Tetramer + E2F4:(TFDP1,TFDP2):(RBL1,RBL2) + CDC25C Gene -> p-S15,S20-TP53 Tetramer:E2F4:(TFDP1,TFDP2):(RBL1,RBL2):CDC25C Gene
Location: nucleoplasm
The promoter of the CDC25C gene contains p53 response elements as well as E2F binding sites and can bind both TP53 (St Clair et al. 2004) and E2F4 (Benson et al. 2014). E2F4 transcription repressor complex consists of E2F4, a transcriptional co-factor TFDP1 (DP1) or TFDP2 (DP2), and a retinoblastoma family protein RBL1 (p107) or RBL2 (p130). The CDK inhibitor p21 (CDKN1A), induced by TP53, positively affects E2F4 recruitment to the CDC25C promoter, probably by upregulating RBL2 (Helmbold et al. 2009, Benson et al. 2014).
Where:
  E2F4:(TFDP1,TFDP2):(RBL1,RBL2) = complex of RBL1,RBL2, TFDP1,TFDP2, E2F4
  RBL1,RBL2 = any of RBL2, RBL1
  TFDP1,TFDP2 = any of TFDP1, TFDP2
  p-S15,S20-TP53 Tetramer:E2F4:(TFDP1,TFDP2):(RBL1,RBL2):CDC25C Gene = complex of p-S15,S20-TP53 Tetramer, E2F4:(TFDP1,TFDP2):(RBL1,RBL2), CDC25C Gene
References, PMID: 15574328, 24096481
Follows, from another pathway: CHEK2 phosphorylates TP53 (in Stabilization of p53); CHEK1 phosphorylates TP53 (in G2/M DNA damage checkpoint); PLK3 phosphorylates TP53 (in Regulation of TP53 Activity through Phosphorylation)
Next: step 11

(11) TP53 and E2F4 inhibit CDC25C expression
Reaction: CDC25C Gene -> Cdc25C
Location: nucleoplasm
Negative regulators: p-S15,S20-TP53 Tetramer:E2F4:(TFDP1,TFDP2):(RBL1,RBL2):CDC25C Gene (active unit: E2F4:(TFDP1,TFDP2):(RBL1,RBL2), p-S15,S20-TP53 Tetramer)
Binding of TP53 and the E2F4 repressor complex to the promoter of the CDC25C gene results in the inhibition of CDC25C transcription, an important step in the maintenance of the G2 cell cycle checkpoint (St. Clair et al. 2004, Benson et al. 2014).
References, PMID: 15574328, 24096481
Leads on, in another pathway, to: Activation of Cdc25C (in Polo-like kinase mediated events); Phosphorylation of Cdc25C at Ser 216 by Chk1 (in Activation of ATR in response to replication stress); PLK3 phosphorylates CDC25C (in TP53 regulates transcription of additional cell cycle genes whose exact role in the p53 pathway remain uncertain); Phosphorylation of Cdc25C at Ser216 by CHEK2 (in Chk1/Chk2(Cds1) mediated inactivation of Cyclin B:Cdk1 complex)

Participating genes (18): AURKA, BAX, CARM1, CCNB1, CDC25C, CDK1, E2F4, EP300, GADD45A, PCNA, PRMT1, RBL1, RBL2, SFN, TFDP1, TFDP2, TP53, ZNF385A